# Reviparin sodium (JAN)
KEGG drug D03337
Also called: Clivarine (TN)

## Efficacy
- Anticoagulant, Antithrombin III activator

## Targets
- SERPINC1 (AT3)

## Pathways of the targets
- Complement and coagulation cascades (hsa04610)

## Class
- Blood modifier agent
- DG01950  Antithrombotic agent
- DG01709  Heparin anticoagulant

## Classification
- Anatomical Therapeutic Chemical (ATC) classification > B BLOOD AND BLOOD FORMING ORGANS > B01 ANTITHROMBOTIC AGENTS > B01A ANTITHROMBOTIC AGENTS > B01AB Heparin group > B01AB08 Reviparin
- Drug groups > Blood modifier agent > DG01950  Antithrombotic agent > DG01709  Heparin anticoagulant > DG00150  Heparin
- Target-based classification of drugs > Peptidases and inhibitors > Peptidase inhibitors > Serpin family > SERPINC1 (AT3)

## Comment
- Low molecular weight heparin (LMWH)
- ATC code: B01AB08
- Chemical structure group: DG00150
- Product (DG00150): D02112<JP/US> D04427<JP> D03674<JP/US> D04977<JP> D03353<JP/US>

## Cross-references
- CAS: 9041-08-1
- PubChem: 17397487
- J-GLOBAL: J209.198D
